A human signalling or metabolic network element (an asterisk marks a variant)

Definition
HTT* -| STX1A -| VGCC(N-type) -> Ca2+

Steps
(1) HTT* inhibits STX1A.
(2) STX1A inhibits VGCC(N-type) (CACNA1B).
(3) VGCC(N-type) leads to Ca2+ (Calcium cation).

Variants
  3064v1 (HTT*)  HTT mutation

Metabolites
  Calcium cation (C00076)

Genes
  HTT; huntingtin (GeneID 3064)
  STX1A; syntaxin 1A (GeneID 6804)
  CACNA1B; calcium voltage-gated channel subunit alpha1 B (GeneID 774)

This network is Mutation-caused aberrant Htt to VGCC-Ca2+ -apoptotic pathway.
KEGG network element N00986, Homo sapiens
Type: Variant

Network maps
  Huntington disease (nt06461)
  Pathways of neurodegeneration (nt06466)

Pathways
  Huntington disease (hsa05016)

Diseases
  Huntington disease (H00059)

References
  Swayne LA et al. Crosstalk between huntingtin and syntaxin 1A regulates N-type calcium channels. Mol Cell Neurosci 30:339-51 (2005) doi:10.1016/j.mcn.2005.07.016
